TRIM5 (tripartite motif containing 5)
Homo sapiens, CollecTRI2

Regulator class: transcription cofactor
Content: signed links from curated resources and from text mining of abstracts (ExTRI2); counts in brackets are statements of an increase or a decrease

Activated targets (10):
- CCL4 (C-C motif chemokine ligand 4): ExTRI2; PMID 27440884
- CXCL1 (C-X-C motif chemokine ligand 1): ExTRI2; PMID 27590274
- IFNB1 (interferon beta 1): ExTRI2 (2 up, 0 down); PMID 33052966
- IFNG (interferon gamma): ExTRI2; PMID 35674157
- IL2 (interleukin 2): ExTRI2; PMID 24756037
- JUN (Jun proto-oncogene, AP-1 transcription factor subunit): GOA; PMID 23077300
- LAMP1 (lysosome associated membrane protein 1): ExTRI2; PMID 27440884
- MAP3K7 (mitogen-activated protein kinase kinase kinase 7): ExTRI2; PMID 33052966
- TNF (tumor necrosis factor): ExTRI2; PMID 35674157
- UBE2N (ubiquitin conjugating enzyme E2 N): ExTRI2; PMID 26212332

Repressed targets (4):
- IL1B (interleukin 1 beta): ExTRI2 (0 up, 2 down); PMID 21048113
- CASP1 (caspase 1): ExTRI2 (0 up, 2 down); PMID 21048113
- IL6 (interleukin 6): ExTRI2 (1 up, 1 down); PMID 26114947, 35674157
- CCL2 (C-C motif chemokine ligand 2): ExTRI2 (1 up, 1 down); PMID 27590274

Targets with no sign in the literature, given a positive sign by the database's default rules (7):
- TFPI2 (tissue factor pathway inhibitor 2): ExTRI2; PMID 15649369
- TRIM34 (tripartite motif containing 34): ExTRI2; PMID 36993223, 37608289
- TNFAIP3 (TNF alpha induced protein 3): ExTRI2; PMID 26076730
- PSMC2 (proteasome 26S subunit, ATPase 2): ExTRI2; PMID 22078707
- TRAT1 (T cell receptor associated transmembrane adaptor 1): ExTRI2; PMID 15243629
- AHR (aryl hydrocarbon receptor): ExTRI2; PMID 8393644
- TAB2 (TGF-beta activated kinase 1 (MAP3K7) binding protein 2): ExTRI2; PMID 21035162
